MAPK signaling pathway - yeast
KEGG reference pathway map04011
Class: Environmental Information Processing > Signal transduction

The S. cerevisiae genome encodes multiple MAP kinase orthologs. One (Fus3) mediates cellular response to peptide pheromones. Another (Kss1) permits adjustment to nutrient limiting conditions. A third (Hog1) is necessary for survival under hyperosmotic conditions. A fourth (Slt2/Mpk1) is required for repair of injuries to the cell wall. As in mammalian cells, these pathways consist of a conserved module in which three kinases phosphorylate each other in sequence. The MAPK is phosphorylated by the MAPK/ERK kinase (MAPKK/MEK), which is itself phosphorylated by a MEK kinase (MAPKKK/MEKK).

## Interactions and regulation
* BAR1 inhibits MFAL.
* MFAL activates STE2.
* STE2 activates GPA1.
* GPA1 dissociates from the complex of GNG + GNB1.
* The complex of GNG + GNB1 activates FAR1 and the complex of PAK1 + CLA4.
* The complex of GNG + GNB1 binds STE5.
* FAR1 binds CDC24.
* CDC24 activates CDC42.
* CDC42 activates the complex of PAK1 + CLA4 and BNI1.
* CSNK1 inhibits STE2 and STE3 by phosphorylation.
* STE3 activates GPA1.
* NEDD4 inhibits STE2 and STE3 by ubiquitination.
* SST2 inhibits GPA1.
* RGA1_2 inhibits CDC42.
* BEM3 inhibits CDC42.
* BEM1 binds CDC42, the complex of PAK1 + CLA4 and CDC24.
* PAK1 activates STE11 by phosphorylation.
* STE11 activates STE7 by phosphorylation.
* STE7 activates ERK by phosphorylation.
* ERK activates BNI1, STE12 and FAR1 by phosphorylation.
* ERK inhibits DIG1/DIG2 by phosphorylation.
* DIG1/DIG2 inhibits STE12.
* STE12 binds MCM1.
* STE12 induces expression of FUS1.
* FAR1 inhibits the complex of CLN1/CLN2 + CDC28.
* STE50 binds STE11.
* PTP2_3 inhibits ERK by dephosphorylation.
* MSG5 inhibits ERK by dephosphorylation.
* MFA activates STE3.
* PDPK1 activates PRKCA by phosphorylation.
* PRKCA activates BCK1 by phosphorylation.
* BCK1 activates MKK1_2 by phosphorylation.
* MKK1_2 activates MAPK7 and MLP1 by phosphorylation.
* MAPK7 activates RLM1 by phosphorylation.
* MAPK7 activates PAF1 and the complex of SWI4 + SWI6.
* MAPK7 indirectly inhibits MIH1.
* MIH1 activates the complex of CDC28 + CLB1/CLB2 by dephosphorylation.
* PAF1 induces expression of 1,3-beta-glucan synthase.
* RLM1 induces expression of 1,3-beta-glucan synthase.
* RLM1 activates MLP1.
* MLP1 activates PAF1 and the complex of SWI4 + SWI6.
* SDP1 inhibits MAPK7 by dephosphorylation.
* PTP2_3 inhibits MAPK7 by dephosphorylation.
* MSG5 inhibits MAPK7 by dephosphorylation.
* WSC activates ROM1_2.
* ROM1_2 activates RHOA.
* RHOA activates PRKCA and the complex of BNR1 + BNI1.
* MID2 activates ROM1_2.
* TUS1 activates RHOA.
* BEM2 inhibits RHOA.
* SAC7 inhibits RHOA.
* SPA2 activates MKK1_2 and MAPK7.
* SWI6 induces expression of 1,3-beta-glucan synthase.
* The complex of MSB2 + HKR1 activates CDC42.
* CDC42 activates the complex of CLA4 + PAK1.
* CDC42 binds STE50.
* The complex of CLA4 + PAK1 activates STE11 by phosphorylation.
* STE11 activates PBS2 by phosphorylation.
* PBS2 activates P38 by phosphorylation.
* P38 activates HOT1, SMP1, MSN2_4 and SIC1 by phosphorylation.
* P38 inhibits SKO1 and the complex of HSL1 + PRMT5 by phosphorylation.
* MSN2_4 binds MCM1.
* MSN2_4 induces expression of katE.
* SMP1 induces expression of GPD1.
* HOT1 induces expression of GPD1.
* SIC1 inhibits the complex of CDC28 + CLB5_6.
* SKO1 activates the complex of SSN6 + TUP1.
* SKO1 inhibits and induces expression of GRE2.
* The complex of SSN6 + TUP1 inhibits and induces expression of GRE2.
* The complex of HSL1 + PRMT5 inhibits SWE1.
* SWE1 inhibits the complex of CDC28 + CLB1/CLB2 by phosphorylation.
* MSB2 indirectly activates SHO1.
* SHO1 activates CDC42.
* SHO1 binds STE11, STE50 and PBS2.
* OPY2 binds STE50.
* SLN1 activates YPD1 by phosphorylation.
* YPD1 inhibits SSK1 by phosphorylation.
* SSK1 activates SSK2 by phosphorylation.
* SSK2 activates PBS2 by phosphorylation.
* PTC1 inhibits P38 by dephosphorylation.
* PTP2_3 inhibits P38 by dephosphorylation.
* YPS1_2 activates MSB2.
* MSB2 activates SHO1.
* MSB2 binds CDC42.
* SHO1 activates CDC24.
* CDC42 activates PAK1 and YWHAE.
* YWHAE activates PAK1.
* STE12 binds TEAD and MSS11.
* STE12 induces expression of FLO11.
* STE50 activates STE11.
* OPY2 activates STE50.

## Orthologs on the map
* glycerol-3-phosphate dehydrogenase (NAD+) (GPD1, K00006) [EC 1.1.1.8]: human GPD1L, GPD1; budding yeast GPD1, GPD2
* 1,3-beta-glucan synthase (K00706) [EC 2.4.1.34]: budding yeast GSC2, FKS1, FKS3
* phosphatidylinositol 4-kinase A (PI4KA, K00888) [EC 2.7.1.67]: human PI4KA, PI4KB; budding yeast STT4
* 1-phosphatidylinositol-4-phosphate 5-kinase (PIP5K, K00889) [EC 2.7.1.68]: human PIP5K1C, PIP5K1A, PIP5K1B; budding yeast MSS4
* barrierpepsin (BAR1, K01383) [EC 3.4.23.35]: budding yeast BAR1
* casein kinase 1 (CSNK1, CKI, K02218) [EC 2.7.11.1]: budding yeast YCK1, YCK2
* G2/mitotic-specific cyclin 1 (CLB1, K02220): budding yeast CLB1
* serine/threonine-protein kinase HSL1, negative regulator of Swe1 kinase (HSL1, K02515) [EC 2.7.11.-]: budding yeast HSL1
* type II protein arginine methyltransferase (PRMT5, HSL7, K02516) [EC 2.1.1.320]: human PRMT5; budding yeast HSL7
* M-phase inducer tyrosine phosphatase (MIH1, K02555) [EC 3.1.3.48]: budding yeast MIH1
* classical protein kinase C alpha type (PRKCA, K02677) [EC 2.7.11.13]: human PRKCA, PRKCB, PRKCG; budding yeast PKC1
* substrate and inhibitor of the cyclin-dependent protein kinase CDC28 (SIC1, K03085): budding yeast SIC1
* mitosis inhibitor protein kinase SWE1 (SWE1, K03114) [EC 2.7.11.1]: budding yeast SWE1
* catalase (katE, CAT, K03781) [EC 1.11.1.6]: human CAT; budding yeast CTA1, CTT1; E. coli katE
* mitogen-activated protein kinase 1/3 (ERK, MAPK1_3, K04371) [EC 2.7.11.24]: human MAPK1, MAPK3; budding yeast FUS3, KSS1
* cell division control protein 42 (CDC42, K04393): human CDC42; budding yeast CDC42
* p21-activated kinase 1 (PAK1, K04409) [EC 2.7.11.1]: human PAK1; budding yeast STE20
* p38 MAP kinase (P38, K04441) [EC 2.7.11.24]: human MAPK14, MAPK11, MAPK13, MAPK12; budding yeast HOG1
* mitogen-activated protein kinase 7 (MAPK7, K04464) [EC 2.7.11.24]: human MAPK7; budding yeast SLT2
* Ras homolog gene family, member A (RHOA, K04513): human RHOA; budding yeast RHO1
* guanine nucleotide-binding protein G(I)/G(S)/G(T) subunit beta-1 (GNB1, K04536): human GNB1; budding yeast STE4
* cyclin-dependent kinase (CDC28, CDC2, K04563) [EC 2.7.11.22]: budding yeast CDC28
* pheromone a factor receptor (STE3, K04627): budding yeast STE3
* yapsin 1/2 (YPS1_2, K06009) [EC 3.4.23.41]: budding yeast MKC7, YPS1
* 3-phosphoinositide dependent protein kinase-1 (PDPK1, K06276) [EC 2.7.11.1]: human PDPK1; budding yeast PKH3, PKH1, PKH2
* 14-3-3 protein epsilon (YWHAE, K06630): human YWHAE; budding yeast BMH2, BMH1
* regulatory protein SWI6 (SWI6, K06648): budding yeast SWI6
* regulatory protein SWI4 (SWI4, K06649): budding yeast SWI4
* G1/S-specific cyclin CLN2 (CLN2, K06650): budding yeast CLN2
* S-phase entry cyclin 5/6 (CLB5_6, K06651): budding yeast CLB6, CLB5
* cyclin-dependent kinase inhibitor FAR1 (FAR1, K06652): budding yeast FAR1
* general transcriptional corepressor CYC8 (SSN6, CYC8, K06665): budding yeast CYC8
* general transcriptional corepressor TUP1 (TUP1, K06666): budding yeast TUP1
* guanine nucleotide-binding protein subunit gamma, fungi (GNG, K07973): budding yeast STE18
* mitogen-activated protein kinase kinase (MKK1_2, K08294) [EC 2.7.12.2]: budding yeast MKK1, MKK2
* ATF/CREB family transcription factor (SKO1, ATF1, K09051): budding yeast SKO1
* transcription factor RLM1 (RLM1, K09265): budding yeast RLM1
* transcriptional enhancer factor (TEAD, K09448): human TEAD1, TEAD4, TEAD3, TEAD2; budding yeast TEC1
* zinc finger protein MSN2/4 (MSN2_4, K09468): budding yeast MSN4, MSN2
* E3 ubiquitin-protein ligase NEDD4 (NEDD4, RSP5, K10591) [EC 2.3.2.26]: human NEDD4; budding yeast RSP5
* pheromone alpha factor receptor (STE2, K11213): budding yeast STE2
* transcription factor STE12 (STE12, K11215): budding yeast STE12
* mitogen-activated protein kinase kinase (STE7, K11226) [EC 2.7.12.2]: budding yeast STE7
* mitogen-activated protein kinase kinase (PBS2, K11227) [EC 2.7.12.2]: budding yeast PBS2
* mitogen-activated protein kinase kinase kinase (STE11, K11228) [EC 2.7.11.25]: budding yeast STE11
* mitogen-activated protein kinase kinase kinase (BCK1, K11229) [EC 2.7.11.25]: budding yeast BCK1
* mitogen-activated protein kinase kinase kinase (SSK2, K11230) [EC 2.7.11.25]: budding yeast SSK22, SSK2
* osomolarity two-component system, sensor histidine kinase SLN1 (SLN1, K11231) [EC 2.7.13.3]: budding yeast SLN1
* osomolarity two-component system, phosphorelay intermediate protein YPD1 (YPD1, K11232): budding yeast YPD1
* osomolarity two-component system, response regulator SSK1 (SSK1, K11233): budding yeast SSK1
* mating pheromone alpha-factor (MFAL, K11234): budding yeast MF(ALPHA)2, MF(ALPHA)1
* mating pheromone A-factor (MFA, K11235): budding yeast MFA1, MFA2
* cell division control protein 24 (CDC24, K11236): budding yeast CDC24
* bud emergence protein 1 (BEM1, K11237): budding yeast BEM1
* cytokinesis protein (BNI1, K11238): budding yeast BNI1
* pheromone-response scaffold protein (STE5, K11239): budding yeast STE5
* tyrosine-protein phosphatase MSG5 (MSG5, K11240) [EC 3.1.3.48]: budding yeast MSG5
* down-regulator of invasive growth 1 (DIG1, K11241): budding yeast DIG1
* down-regulator of invasive growth 2 (DIG2, K11242): budding yeast DIG2
* nuclear fusion protein (FUS1, K11243): budding yeast FUS1
* cell wall integrity and stress response component (WSC, K11244): budding yeast WSC2, WSC3, SLG1
* mating pheromone-induced death protein 2 (MID2, MTL1, K11245): budding yeast MTL1, MID2
* SHO1 osmosensor (SHO1, K11246): budding yeast SHO1
* pheromone receptor transcription factor (MCM1, K12412): budding yeast MCM1
* G1/S-specific cyclin CLN1 (CLN1, K12760): budding yeast CLN1
* RNA polymerase II-associated factor 1 (PAF1, K15174): human PAF1; budding yeast PAF1
* NADPH-dependent methylglyoxal reductase (GRE2, K17741) [EC 1.1.1.283]: budding yeast GRE2
* BNI1-related protein 1 (BNR1, K17971): budding yeast BNR1
* protein phosphatase PTC1 (PTC1, K19704) [EC 3.1.3.16]: budding yeast PTC1
* tyrosine-protein phosphatase 2/3 (PTP2_3, K19806) [EC 3.1.3.48]: budding yeast PTP3, PTP2
* transcription factor SMP1 (SMP1, K19807): budding yeast SMP1
* dual-specificity protein phosphatase SDP1 (SDP1, K19812) [EC 3.1.3.48]: budding yeast SDP1
* high-osmolarity-induced transcription protein 1 (HOT1, K19815): budding yeast HOT1
* transcription activator MSS11 (MSS11, K19816): budding yeast MSS11
* serine/threonine-protein kinase CLA4 (CLA4, K19833) [EC 2.7.11.1]: budding yeast CLA4, SKM1
* GTPase-activating protein SST2 (SST2, K19838): budding yeast SST2
* Rho-type GTPase-activating protein 1/2 (RGA1_2, K19839): budding yeast RGA2, RGA1
* Rho-type GTPase-activating protein (BEM3, K19840): budding yeast BEM3
* protein STE50 (STE50, K19841): budding yeast STE50
* RHO1 GDP-GTP exchange protein 1/2 (ROM1_2, K19842): budding yeast ROM1, ROM2
* Rho1 guanine nucleotide exchange factor TUS1 (TUS1, K19843): budding yeast TUS1
* GTPase-activating protein BEM2 (BEM2, K19844): budding yeast BEM2
* GTPase-activating protein SAC7 (SAC7, K19845): budding yeast SAC7
* protein SPA2 (SPA2, K19846): budding yeast SPA2
* MPK-like protein 1 (MLP1, KDX1, K19847): budding yeast KDX1
* signaling mucin HKR1 (HKR1, K19848): budding yeast HKR1
* signaling mucin MSB2 (MSB2, K19849): budding yeast MSB2
* protein OPY2 (OPY2, K19850): budding yeast OPY2
* flocculation protein FLO11 (FLO11, K19851): budding yeast FLO11
* guanine nucleotide-binding protein alpha-1 subunit (GPA1, K19860): budding yeast GPA1
* G2/mitotic-specific cyclin 2 (CLB2, K23469): budding yeast CLB2

## Cross-references
* GO: 0000165

## References
* Bardwell L. A walk-through of the yeast mating pheromone response pathway. Peptides 26:339-50 (2005) doi:10.1016/j.peptides.2004.10.002
* Levin DE. Cell wall integrity signaling in Saccharomyces cerevisiae. Microbiol Mol Biol Rev 69:262-91 (2005) doi:10.1128/MMBR.69.2.262-291.2005
* Levin DE. Regulation of cell wall biogenesis in Saccharomyces cerevisiae: the cell wall integrity signaling pathway. Genetics 189:1145-75 (2011) doi:10.1534/genetics.111.128264
* Hohmann S et al. Yeast osmoregulation. Methods Enzymol 428:29-45 (2007) doi:10.1016/S0076-6879(07)28002-4
* Saito H and Posas F. Response to hyperosmotic stress. Genetics 192:289-318 (2012) doi:10.1534/genetics.112.140863
* Cullen PJ and Sprague GF Jr. The regulation of filamentous growth in yeast. Genetics 190:23-49 (2012) doi:10.1534/genetics.111.127456
* Gustin MC et al. MAP kinase pathways in the yeast Saccharomyces cerevisiae. Microbiol Mol Biol Rev 62:1264-300 (1998) PMID:9841672
* Chen RE and Thorner J. Function and regulation in MAPK signaling pathways: lessons learned from the yeast Saccharomyces cerevisiae. Biochim Biophys Acta 1773:1311-40 (2007) doi:10.1016/j.bbamcr.2007.05.003
* PubMed ids linked to this entry: 15690603, 15944456, 17604854, 17875410, 22174182, 22219507, 23028184, 9841672
